Ortholog: non-reducing end alpha-L-arabinofuranosidase
KEGG ortholog K20844
Symbol: abf1
EC: 3.2.1.55

Reactions catalysed:
* Arabinan + H2O <=> Arabinan + L-Arabinose (R01762)

Pathways:
* Amino sugar and nucleotide sugar metabolism (map00520)
* Metabolic pathways (map01100)

Functional classification:
* Enzymes > 3. Hydrolases > 3.2  Glycosylases > 3.2.1  Glycosidases, i.e. enzymes that hydrolyse O- and S-glycosyl compounds > 3.2.1.55  non-reducing end alpha-L-arabinofuranosidase

Cross-references:
* GO: 0046556
* CAZy: CBM42 GH54

References:
* Margolles-Clark E et al. Cloning of genes encoding alpha-L-arabinofuranosidase and beta-xylosidase from Trichoderma reesei by expression in Saccharomyces cerevisiae. Appl Environ Microbiol 62:3840-6 (1996) PMID:8837440
